TtrR - Vibrionales
Vibrionales, RegPrecise 3

Biological process: Tetrathionate reduction
Effector: Tetrathionate
Regulator family: LuxR
Regulator type: Transcription factor
Genomes: Vibrio parahaemolyticus RIMD 2210633 (3 genes); Photobacterium profundum SS9 (3 genes); Vibrio shilonii AK1 (5 genes)
Most common sites: GGGTATGTGGAAATCCACTATATC, GATATAGTGGATTTCCACATACCC, GGGTATGTGGAAAACCACAATAGG, CCTATTGTGGTTTTCCACATACCC, TGGTATGTGGAAATCCACTATATC, GATATAGTGGATTTCCACATACCA

Regulated gene orthologs, most conserved first:
- ttrC (Tetrathionate reductase subunit B): 3 of 3 genomes (VP2011, PBPRB0006, VSAK1_06455)
- ttrS (Tetrathionate reduction sensor protein TtrS): 3 of 3 genomes (VP2010, PBPRB0007, VSAK1_06450)
- ttrR (Tetrathionate reduction response regulator protein TtrR, LuxR family): 3 of 3 genomes (VP2009, PBPRB0008, VSAK1_06445)
- ttrA (Tetrathionate reductase subunit A): 1 of 3 genomes (VSAK1_06465)
